Pathway figure: Non-invasive metabolic imaging of brain tumors in the era of precision medicine
Paper: Non-invasive metabolic imaging of brain tumors in the era of precision medicine. Michelle M. Kim, et al. Nat Rev Clin Oncol. ;13(12):725-739. PMC5115958, F1
Automatic matches of the figure's words to Homo sapiens gene names (unchecked): PDK1, MYC, TIGAR

Caption: Bold red arrows depict common oncogenic pathways in brain tumors such as the PI3K-AKT pathway, mTOR and MYC activation, and alterations in p53, which impact various aspects of glycolysis. The two main glycolytic substrates that may be labeled for imaging are glucose and pyruvate, indicated by yellow circles. Glucose analogues can be used for PET imaging (18F-FDG) or for MRS (13C-labelled glucose). MRS may be used to detect the metabolism of hyperpolarized 13C-pyruvate to 13C-lactate. The pyruvate kinase M2 isoform may be imaged by PET using [11C]DASA-23.
